A lipid-related gene of Drosophila melanogaster (LIPID MAPS Proteome Database).

GO function: acetylgalactosaminyltransferase activity (IMP); alpha-1,4-N-acetylgalactosaminyltransferase activity (IDA)
GO process: glycolipid biosynthetic process (IDA); glycosphingolipid biosynthetic process (IMP); negative regulation of apoptotic process (IGI); positive regulation of Notch signaling pathway (IGI)
Domains: Alpha 1,4-glycosyltransferase domain; Glycosyltransferase, DXD sugar-binding motif; Nucleotide-diphospho-sugar transferases

This is alpha4GT1, CG17223 gene product from transcript CG17223-RA (Drosophila melanogaster).